Organism: Homo sapiens

Regulation collected from pathway and interaction resources:
- IFNG (Interferon gamma) activates [this complex] [CellChatDB, CellPhoneDB, DLRP, HPMR, ICELLNET, SIGNOR; PMID 10811850, 10986460, 11250200, 12165521, 7673114, 15032600, 23898330]
- JAK1 (Tyrosine-protein kinase JAK1) activates [this complex] [SIGNOR; PMID 19041276]
- JAK2 (Tyrosine-protein kinase JAK2) activates [this complex] [SIGNOR; PMID 23898330]

Intercellular roles and location: adhesion, cell adhesion, cell surface, extracellular, plasma membrane, plasma membrane transmembrane, receptor, transmembrane

Target: IFNGR1+IFNGR2
Identifier: complex of P15260_P38484